adenosylcobalamin biosynthesis from adenosylcobinamide-GDP I

Organisms with evidence: Acidianus ambivalens, Propionibacterium freudenreichii shermanii, Pseudomonas denitrificans, Salmonella enterica enterica serovar Typhimurium
Source: MetaCyc

Identifier: PWY-5509
Pathway class: Adenosylcobamide Biosynthesis
Part of: superpathway of adenosylcobalamin salvage from cobinamide I; adenosylcobalamin biosynthesis II (aerobic); adenosylcobalamin biosynthesis I (anaerobic); superpathway of adenosylcobalamin salvage from cobinamide II
Linked pathways: adenosylcobinamide-GDP -> adenosylcobinamide-GDP biosynthesis from cobyrinate a,c-diamide
Expected taxonomic range: Bacteria; Archaea
Key reactions: cobalamin 5'-phosphate synthase
References: PMID 4296474, 12195810, 17209023

Summary:
This pathway describes the late steps in the biosynthesis of vitamin B12 starting with cob(II)yrinate a,c-diamide - the step where the early-insertion and late-insertion pathways combine. In this pathway the lower ligand base of cobamides is tethered to the corrin ring via a structure known as the nucleotide loop, which is composed from (R)-1-amino-2-propanol O-2-phosphate and 5,6-dimethylbenzimidazole.

Until 2007 it was believed that the last reaction in the biosynthesis of adenosylcobalamin was the linking of α-ribazole (a product of 5,6-dimethylbenzimidazole) to adenosylcobinamide-GDP, in a reaction catalyzed by cobalamine synthase (this view is described in adenosylcobalamin biosynthesis from cobyrinate a,c-diamide II). However, it has been shown that at least in Salmonella enterica enterica serovar Typhimurium the true substrate for the enzyme is α-ribazole 5'-phosphate, and not α-ribazole [PMID 17209023], and that the product of the reaction is actually adenosylcobalamin 5'-phosphate. Thus, there is one more reaction in the pathway, the dephosphorylation of adenosylcobalamin 5'-phosphate to adenosylcobalamin, which is catalyzed by α-ribazole-5'-phosphate phosphatase, the enzyme initially proposed to catalyze the dephosphorylation of α-ribazole 5'-phosphate [PMID 17209023].

This model addresses several questions that were associated with the previous model, such as the presence of adenosylcobalamin 5'-phosphate (which has been documented much earlier in the organism Propionibacterium freudenreichii shermanii [PMID 4296474]), the higher affinity of the CobS protein (and its homologs in other organisms) towards α-ribazole 5'-phosphate, and the inability of cobC mutants to salvage cobyrate under aerobic conditions [PMID 17209023].

For more information, please see the summaries for the pathways adenosylcobalamin biosynthesis I (anaerobic) and adenosylcobalamin biosynthesis II (aerobic).

Reactions in order:
1. β-nicotinate D-ribonucleotide + 5,6-dimethylbenzimidazole => α-ribazole 5'-phosphate + nicotinate + H+ (EC 2.4.2.21; DMBPPRIBOSYLTRANS-RXN)
   enzyme: nicotinate-nucleotide--dimethylbenzimidazole phosphoribosyltransferase [Pseudomonas denitrificans], encoded by cobT (P29935)
   enzyme: nicotinate-nucleotide--dimethylbenzimidazole phosphoribosyltransferase [Salmonella enterica], encoded by cobT (STM2016)
   enzyme: nicotinate D-ribonucleotide:5,6-dimethylbenzimidazole phospho-D-ribosyltransferase [Sporomusa ovata], encoded by arsB (F6MZ56) + arsA (F6MZ55)
2. adenosylcobinamide-GDP + α-ribazole 5'-phosphate => adenosylcobalamin 5'-phosphate + GMP + H+ (EC 2.7.8.26; COBALAMIN5PSYN-RXN)
   enzyme: adenosylcobalamin synthase [Methanothermobacter thermautotrophicus], encoded by cobS (MTH_1112); located in plasma membrane
   enzyme: adenosyl-cobalamin-5'-phosphate synthase [Pseudomonas denitrificans], encoded by cobV (P29936); cofactors: Mg2+
   enzyme: cobalamin 5'-phosphate synthase [Escherichia coli], encoded by cobS (b1992); located in inner membrane (sensu Gram-negative Bacteria)
   enzyme: adenosylcobinamide-GDP:α-ribazole-5-phosphate ribazoletransferase [Salmonella enterica], encoded by cobS (STM2017); located in inner membrane (sensu Gram-negative Bacteria)
3. adenosylcobalamin 5'-phosphate + H2O => adenosylcobalamin + phosphate (EC 3.1.3.73; RXN-8770)
   enzyme: α-ribazole-5'-phosphate phosphatase [Methanosarcina mazei], encoded by cobZ (Q8PVB3)
   enzyme: adenosylcobalamine-5'-phosphate phosphatase [Salmonella enterica], encoded by cobC (STM0643)
   enzyme: adenosylcobalamin 5'-phosphate phosphatase [Methanopyrus kandleri], encoded by cbiS (Q8TUT1)
   enzyme: adenosylcobalamin 5'-phosphate phosphatase [Escherichia coli], encoded by cobC (b0638); located in cytosol

Genes (8): cobT, arsB, arsA, cobS, cobV, cobZ, cobC, cbiS
